HST1 (SGD:S000005429)
GO-CAM causal activity model. Organism: Saccharomyces cerevisiae S288C.

Annotated activities:
- HST1 has histone deacetylase activity, NAD-dependent; input HHF1 [PMID 11313477]
- HST1 acts in negative regulation of mitotic recombination [PMID 16051752]
- HST1 acts in silent mating-type cassette heterochromatin formation [PMID 11313477]
- HST1 has zinc ion binding [PMID 30358795]
Other statements:
- HST1 (part of Set3 complex) [PMID 11711434]